Reaction: Haxglutamyl folate (DHF) + L-glutamate = Heptaglutamyl folate (DHF) + H2O
Mass and charge balanced.

The same reaction in each source database:
- BiGG: L-Glutamate + Haxglutamyl folate (DHF) = H2O H2O + Heptaglutamyl folate (DHF)
- BiGG: Haxglutamyl folate (DHF) + L-Glutamate = Heptaglutamyl folate (DHF) + H2O H2O

Names: Gamma-glutamyl hydrolase (7DHF), extracellular; Gamma-glutamyl hydrolase (7DHF), lysosomal

Source identifiers: BiGG GGH_7DHFe, BiGG GGH_7DHFl
MetaNetX MNXR100124
